Nyap2 (neuronal tyrosine-phophorylated phosphoinositide 3-kinase adaptor 2)
Mus musculus, PhosphoSitePlus regulatory sites

Protein type: Cell development/differentiation
UniProt: Q8BM65

Modified sites with a known effect (2):
- Y277 phosphorylation: PEEEEPVyIEMVGNI | domain NYAP_N | function: molecular association, regulation | protein binding: PIK3R1 (induced) | note: localization to the neuronal plasma membrane, interaction with WAVE complex | PMID 21946561
- Y300 phosphorylation: DDQSEAVyEEMKYPI | domain NYAP_N | function: molecular association, regulation | protein binding: PIK3R1 (induced) | note: localization to the neuronal plasma membrane, interaction with WAVE complex | PMID 21946561
